Reaction: Leucine <-> Leucine (SABIO-RK)

Arabidopsis thaliana: enzyme, LHT1 (Q9FKS8). Source: LHT1, a lysine- and histidine-specific amino acid transporter in arabidopsis (PMID 9390441).
  Leucine => Leucine
Arabidopsis thaliana: enzyme, ANT1 (Q9SF09). Source: ANT1, an aromatic and neutral amino acid transporter in Arabidopsis (PMID 11299361).
  Leucine => Leucine; rate law Michaelis-Menten; recombinant; pH 5; Km(Leucine) 0.000163 M, concentration(Leucine) 5e-05 to 0.001 M